Pathway figure: Melatonin: new insights on its therapeutic properties in diabetic complications
Paper: Melatonin: new insights on its therapeutic properties in diabetic complications. Mohammad Hossein Pourhanifeh, et al. Diabetol Metab Syndr. 2020;12:30. PMC7140344, F1
Automatic matches of the figure's words to Homo sapiens gene names (unchecked): MST1, SIRT3, CAT, MTOR, VEGFA, BAX, IRS1, SYK, PINK1

Caption: a Melatonin improves diabetic cardiomyopathy through inhibiting mitochondrial fission by activation of SIRT1‐PGC1α pathway, increasing mitochondrial biogenesis by activation of cGMP-PKGIα, SIRT1 and AMPK-PGC1α-SIRT3 signaling pathways, inhibiting cardiac hypertrophy by reduction of the expression of VEGF-A, inhibiting apoptotic pathway by decrease the expression of caspase-3, -9, -8, Bax, PERK, Syk/MC1/SERCA, IRS-1/Akt and MAPK signaling pathways and inhibiting oxidative stress by increase the activity of SOD, CAT, GPx, cGMP-PKGIα and Nrf-2-HO-1 signaling pathways and the level of GSH and reduction of ROS, MDA and NO levels. b Melatonin reduces diabetic retinopathy through inhibiting oxidative stress by reduction of ROS, MDA and NO levels and activation of CAT and PI3K/Akt-Nrf2 pathway, improving blood-retinal barrier by reduction of the expression of HIF-1α, VEGF-A and PEDF, inhibiting apoptotic pathway by decrease the expression of caspase-3, Bax and MAPKs pathways, and inhibiting inflammation by inhibition of the expression of TNF-α, NOS and the activity of NFκB. c Melatonin ameliorates diabetic neuropathy through inhibiting oxidative stress by increasing CAT, SOD and GPx activity and GSH level and activating Nrf-2-HO-1 pathway, inhibiting inflammation by reduction of TNF-α, iNOS, IL-6 and COX-2 expressions and the activity of NFκB, inhibiting apoptotic pathway by alleviation of the expression of caspase-3 and -9, Bax, PARP, and p38 MAPKs and elevation of PINK-1 level, and increasing the level of GABA and decreasing astrogliosis, which this effect leads to the improvement of memory and cognitive ability. d Melatonin improves diabetic nephropathy through inhibiting fibrotic process by reduction of the expression of TGF-β, inhibiting oxidative stress by enhancement of mitochondrial complex III, CAT, SOD, GPx and GST activities and reduction of NOX activity and MDA and NO generation, inhibiting inflammation by decreasing the level of IL-β, IL-6 and IL-33, inhibiting apoptosis by reduction of caspase-3 and Bax expression and JAK/STAT activity, inducing autophagy pathway by enhancement of the expression of Beclin-1, and inhibiting EMT by elevation the level of miR-49, which results in the alleviation of the level of ROCK. SIRT sirtuin, PGC1α peroxisome proliferator-activated receptor gamma coactivator 1α, AMPK 5′ AMP-activated protein kinase, cGMP Cyclic guanosine monophosphate, PKGIα Protein kinase G Iα, VEGF-A Vascular endothelial growth factor-A, Syk Spleen tyrosine kinase, SERCA sarcoendoplasmic reticulum calcium transport ATPase, Nrf2 erythroid 2‐related factor 2, HO-1 heme oxygenase-1, IRS‐1 insulin receptor substrate, Akt Protein kinase B, GPx glutathione peroxidase, CAT catalase, SOD superoxide dismutase, NOS NO synthase, iNOS inducible NOS, MDA malondialdehyde, COX-2 cyclooxygenase-2, ROS reactive oxygen species, NF‐κB nuclear factor-κB, TNF-α tumor necrosis factor α, IL interleukin, mTOR mammalian target of rapamycin, GSH glutathione, NO nitric oxide, JAK janus kinase, STAT signal transducer and activator of transcription, GABA gamma-aminobutyric acid, PARP poly(ADP-ribose) polymerase, MAPK mitogen-activated protein kinase, TGF-β transforming growth factor-β, EMT endothelial-to-mesenchymal transition, ROCK RhoA/Rho kinase, GST glutathione S-transferases, NOX NADPH oxidase
